Reaction: 12,13beta-epoxy-16beta-hydroxy-beta-amyrin + an oxidized flavin + H2O = 12,13beta-epoxy-beta-amyrin + a reduced flavin + O2
Not balanced or not checked.
Compounds:
- 12,13beta-epoxy-16beta-hydroxy-beta-amyrin (MNXM146862; metacycM:CPD-16622), C30H50O3, charge 0, SMILES CC1(C)CC[C@@]2(C)[C@@H](C1)[C@@]13O[C@@H]1C[C@@H]1[C@@]4(C)CC[C@H](O)C(C)(C)[C@@H]4CC[C@@]1(C)[C@]3(C)C[C@@H]2O
- an oxidized flavin (MNXM729100; chebi:60531), C12H8N4O2*, charge -1, SMILES [*]N1C2=CC(C)=C(C)C=C2N=C2C(=O)[N-]C(=O)N=C21
- H2O (WATER; mnx:WATER), H2O, charge 0, SMILES [H]O[H]
- 12,13beta-epoxy-beta-amyrin (MNXM147685; metacycM:CPD-16620), C30H50O2, charge 0, SMILES CC1(C)CC[C@]2(C)CC[C@]3(C)[C@@]4(O[C@@H]4C[C@@H]4[C@@]5(C)CC[C@H](O)C(C)(C)[C@@H]5CC[C@]43C)[C@@H]2C1
- a reduced flavin (MNXM728238; chebi:62787), C12H11N4O2*, charge 0, SMILES [*]N1C2=CC(C)=C(C)C=C2NC2=C1NC(=O)NC2=O
- O2 (MNXM735438; chebi:15379), O2, charge 0, SMILES O=O

The same reaction in each source database:
- MetaCyc: 12,13beta-epoxy-beta-amyrin + a reduced [NADPH-hemoprotein reductase] + dioxygen => 12,13beta-epoxy-16beta-hydroxy-beta-amyrin + an oxidized [NADPH-hemoprotein reductase] + H2O

Names: 12,13beta-epoxy-beta-amyrin monohydroxylase
EC numbers: 1.14.14
Source identifiers: MetaCyc RXN-15384
MetaNetX MNXR119336
